MNXR168197: demethylmenaquinone methyltransferase

Reaction: a menaquinol + S-adenosyl-L-homocysteine = a 2-demethylmenaquinol + S-adenosyl-L-methionine
Not balanced or not checked.
EC numbers: 2.1.1.163 (demethylmenaquinone methyltransferase)

The same reaction in each source database:
- Rhea 42640: a 2-demethylmenaquinol + S-adenosyl-L-methionine = a menaquinol + S-adenosyl-L-homocysteine + H(+)
